Equation: N-benzylformamide + H2O = benzylamine + formate
Left side:
- N-benzylformamide: CHEBI:41117; formula C8H9NO, charge 0; SMILES O=CNCc1ccccc1
- H2O [water]: CHEBI:15377; formula H2O, charge 0; SMILES O
Right side:
- benzylamine [benzylaminium]: CHEBI:225238; formula C7H10N, charge 1; SMILES [NH3+]Cc1ccccc1
- formate: CHEBI:15740; formula CHO2, charge -1; SMILES O=C[O-]
Reaction SMILES (left to right): [H]C(=O)NCC1=CC=CC=C1.[H]O[H]>>[NH3+]CC1=CC=CC=C1.[H]C(=O)[O-]
Status: approved, chemically balanced.

Enzymes curated in Swiss-Prot (1 proteins, 1 organisms):
- Arthrobacter pascens: nfdA (Q68AP4; experimental; PMID:15358859)

Literature: PMID:15358859

Enzyme classification: EC 3.5.1.91, N-substituted formamide deformylase
Gene Ontology function: GO:0033966 N-substituted formamide deformylase activity
Cross-references: MetaCyc 3.5.1.91-RXN; KEGG R07303
Rhea entry RHEA:12096.
